SynGO synapse annotation of Ptprs
GO-CAM causal activity model. Organism: Mus musculus.
Rationale: This paper shows that PTPRS deletion in excitatory neurons in the cortex and hippocampus by conditional KO approach leads to decreased NMDAR currents and NMDAR-dependent LTP in the postsynaptic side of excitatory synapses at hippocampal CA3-CA1 synapses, suggestive of trans-synaptic regulation of postsynaptic NMDAR function by a presynaptic adhesion molecule, although it does not seem to involve a direct transsynaptic interaction of PTPRS with its knwon postsynaptic adhesion partners such as HSPG/CSPG or Slitrk1/TrkC. Another supportive paper from Thomas Sudhof's group (see above) demonstrates that a triple deletion of PTPRS, PTPRD, and LAR (three known members of the LAR family of receptor tyrosine phosphatases) leads to decreased postsynaptic NMDAR currents, again supportive of transsynaptic mechanisms. Descriptions in Figure legends. Figure 1. Normal spontaneous and evoked basal synaptic transmission but suppressed NMDAR-dependent synaptic transmission and plasticity in the Emx1-Cre;Ptprsfl/fl hippocampus. (E) Suppressed HFS-LTP at Emx1-Cre;Ptprsfl/fl SC-CA1 synapses (P26-32). (F) Suppressed TBS-LTP at Emx1-Cre;Ptprsfl/fl SC-CA1 synapses (P26-32). Figure 2. Deletion of presynaptic, but not postsynaptic, PTPσ suppresses TBS-LTP at SC-CA1 synapses. Figure 3. Re-expression of presynaptic PTP σ rescues postsynaptic LTP in the hippocampus through mechanisms independent of the extracellular region of PTPσ.. Experimental description: Materials and Methods Mice We received ES cells containing a Ptprs-targeted allele from KOMP (RRID:MGI:5797751; Ptrpstm1a(KOMP)Mbp), and transgenic mice were generated through ES injection.

Annotated activities:
1. activity of Ptprs [PMID 32142410]
   part of: trans-synaptic signaling (occurs in Schaffer collateral - CA1 synapse) [PMID 32142410]

2. activity of Ptprs [PMID 32142410]
   part of: trans-synaptic signaling (occurs in glutamatergic synapse (part of hippocampal formation)) [PMID 32142410]

Gene products: Ptprs